MNXR184716: taxoid 7beta,2alpha-hydroxylase

Reaction: 7beta-hydroxytaxusin + Reduced flavin + O2 = Flavin + 2alpha,7beta-dihydroxytaxusin + H2O
Not balanced or not checked.
Compounds:
- 7beta-hydroxytaxusin (MNXM5583; chebi:63665), C28H40O9, charge 0, SMILES C=C1[C@@H](OC(C)=O)C[C@H](O)[C@]2(C)[C@@H]1C[C@@H]1C[C@H](OC(C)=O)C(C)=C([C@@H](OC(C)=O)[C@@H]2OC(C)=O)C1(C)C
- Reduced flavin (MNXM728242; seedM:cpd21035), C12H11N4O2*, charge 0, SMILES [*]N1C2=CC(C)=C(C)C=C2NC2C(=O)NC(=O)N=C21
- O2 (MNXM735438; chebi:15379), O2, charge 0, SMILES O=O
- Flavin (MNXM729101; seedM:cpd11630), C12H9N4O2*, charge 0, SMILES [*]N1C2=CC(C)=C(C)C=C2N=C2C(=O)NC(=O)N=C21
- 2alpha,7beta-dihydroxytaxusin (MNXM97387; chebi:190506), C28H40O10, charge 0, SMILES C=C1[C@@H](OC(C)=O)C[C@H](O)[C@@]2(C)[C@@H](OC(C)=O)[C@H](OC(C)=O)C3=C(C)[C@@H](OC(C)=O)C[C@@H]([C@@H](O)[C@H]12)C3(C)C
- H2O (WATER; mnx:WATER), H2O, charge 0, SMILES [H]O[H]

The same reaction in each source database:
- ModelSEED rxn42625 (taxoid 7beta,2alpha-hydroxylase): O2 + Reduced flavin + 7beta-Hydroxytaxusin = H2O + H+ + Flavin + 2alpha, 7beta-dihydroxytaxusin
